Chromatin assembly factor 1 complex
Organism: Drosophila melanogaster
Complex Portal accession: CPX-2763

Catalyzes de novo assembly of nucleosomes onto newly synthesized DNA, involved in chromatin assembly following both DNA replication and some forms of DNA repair. Binds modified histones H3 and H4 and deposits them as a tetramer, preferentially onto replicating DNA, in a step coupled to the replication process. This is followed by deposition of a pair of dimers of histones H2A and H2B mediated by other factor(s) in a process not necessarily coupled to DNA replication. The histone core of nucleosomes consists of two copies of each of histones H2A, H2B, H3 and H4. CAF-1 nucleosome deposition is thought to be involved in heterochromatic silencing and is also implicated in epigenetic regulation.

Gene Ontology: CAF-1 complex (GO:0033186); DNA replication-dependent chromatin assembly (GO:0006335); histone binding (GO:0042393); chromatin (GO:0000785)

Components:
- Caf1-105 (UniProt A1Z898)
- Caf1-55 (Chromatin assembly factor 1 p55 subunit, UniProt Q24572)
- Caf1-180 (UniProt Q9W3D1)

Evidence: biological system reconstruction evidence based on inference from background scientific knowledge used in manual assertion (ECO:0005547)
References: PMID 11533245, PMID 23942516